Pathway figure: The proposed model for the regulation of the IRS-1-PI3K-mTOR pathway by PRCP and PREP
Paper: The Prolyl Peptidases PRCP/PREP Regulate IRS-1 Stability Critical for Rapamycin-induced Feedback Activation of PI3K and AKT. Lei Duan, et al. J Biol Chem. 2014 Aug 1;289(31):21694-21705. PMC4118128, FIGURE 9
Automatic matches of the figure's words to Homo sapiens gene names (unchecked): PRCP, PREP, IRS1, MTOR

Caption: The proposed model for the regulation of the IRS-1-PI3K-mTOR pathway by PRCP and PREP. The IRS-1-PI3K-AKT-mTOR pathway forms a signaling loop and regulates cell proliferation and survival. IRS-1 is negatively regulated by S6K and additional (unspecified) kinases by serine phosphorylation and consequent degradation. PRCP and PREP may inhibit the function of S6K and unspecified kinases by currently unknown mechanisms on serine phosphorylation of IRS-1, preventing degradation of IRS-1. Inhibition of PRCP and PREP may enable S6K and unspecified kinases to phosphorylate IRS-1 and facilitate its degradation, leading to down-regulation of PI3K activity. Rapamycin inhibits mTOR and S6K, leading to feedback stabilization and activation of IRS-1/PI3K/AKT in the presence of PRCP and PREP. When PRCP and PREP are depleted or inhibited, unspecified kinases are able to phosphorylate and degrade IRS-1 regardless of rapamycin. Therefore, rapamycin-mediated stabilization and activation of IRS-1 and PI3K is blocked by depletion/inhibition of PRCP and PREP, leading to enhanced cytotoxicity.
